Complex: High-throughput cluster 390
Organism: Saccharomyces cerevisiae S288C
Source: YHTP2008, clusters from affinity purification and mass spectrometry

Subunits:
1. DHR2
2. UBP10